MNXR118083: very-long-chain 3-oxoacyl-CoA synthase

Reaction: (9Z,12Z,15Z)-octadecatrienoyl-CoA (MNXM1104785) + malonyl-CoA (MNXM1106093) + H(+) (MNXM1) = CO2 (MNXM13) + CoA (MNXM727276) + (11Z,14Z,17Z)-3-oxoeicosatrienoyl-CoA (MNXM97402)
Mass and charge balanced.
Compounds:
- (9Z,12Z,15Z)-octadecatrienoyl-CoA (MNXM1104785; chebi:74034), C39H60N7O17P3S, charge -4, SMILES CC/C=C\C/C=C\C/C=C\CCCCCCCC(=O)SCCNC(=O)CCNC(=O)[C@H](O)C(C)(C)COP(=O)([O-])OP(=O)([O-])OC[C@H]1O[C@@H](N2C=NC3=C2N=CN=C3N)[C@H](O)[C@@H]1OP(=O)([O-])[O-]
- malonyl-CoA (MNXM1106093; chebi:57384), C24H33N7O19P3S, charge -5, SMILES CC(C)(COP(=O)([O-])OP(=O)([O-])OC[C@H]1O[C@@H](N2C=NC3=C2N=CN=C3N)[C@H](O)[C@@H]1OP(=O)([O-])[O-])[C@@H](O)C(=O)NCCC(=O)NCCSC(=O)CC(=O)[O-]
- H(+) (MNXM1; mnx:PROTON), H, charge 1, SMILES [H+]
- CO2 (MNXM13; chebi:16526), CO2, charge 0, SMILES O=C=O
- CoA (MNXM727276; chebi:57287), C21H32N7O16P3S, charge -4, SMILES CC(C)(COP(=O)([O-])OP(=O)([O-])OC[C@H]1O[C@@H](N2C=NC3=C2N=CN=C3N)[C@H](O)[C@@H]1OP(=O)([O-])[O-])[C@@H](O)C(=O)NCCC(=O)NCCS
- (11Z,14Z,17Z)-3-oxoeicosatrienoyl-CoA (MNXM97402; chebi:74054), C41H62N7O18P3S, charge -4, SMILES CC/C=C\C/C=C\C/C=C\CCCCCCCC(=O)CC(=O)SCCNC(=O)CCNC(=O)[C@H](O)C(C)(C)COP(=O)([O-])OP(=O)([O-])OC[C@H]1O[C@@H](N2C=NC3=C2N=CN=C3N)[C@H](O)[C@@H]1OP(=O)([O-])[O-]
EC numbers: 2.3.1.199 (very-long-chain 3-oxoacyl-CoA synthase)

The same reaction in each source database:
- MetaCyc RXN-13441: malonyl-CoA + alpha-linolenoyl-CoA + H+ => (11Z,14Z,17Z)-3-oxoicosatrienoyl-CoA + coenzyme A + CO2
- Rhea 36523: (9Z,12Z,15Z)-octadecatrienoyl-CoA + malonyl-CoA + H(+) = (11Z,14Z,17Z)-3-oxoeicosatrienoyl-CoA + CO2 + CoA
- SABIO-RK 15885: Malonyl-CoA + alpha-Linolenoyl-CoA = Coenzyme A + CO2 + (11Z,14Z,17Z)-3-Oxoicosatrienoyl-CoA
- ModelSEED rxn44578: H+ + Malonyl-CoA + alpha-Linolenoyl-CoA = CoA + CO2 + 3-oxo-eicosatrienoyl-CoA
